Relations of Homo sapiens SDHA in INOH, through Pathway Commons
The pairs below are inferred automatically from reactions and complexes. Any citations are for those, not for the pair itself. Where INOH names a whole class, such as kinases, every member is listed, tested or not.

SDHA is in a complex with SDHB [PMID 11803021, 14681455, 30030361]; SDHC [PMID 11803021, 14681455, 30030361]; SDHD [PMID 11803021, 14681455, 30030361].